Target: oxidative stress responsive kinase 1
Class: enzyme
Family: FRAY subfamily
Genes: human OXSR1; mouse Oxsr1; rat Oxsr1

Ligands:
1. compound 74 [PMID: 24793884] (inhibitor, inhibition; human; PMID 24793884)